Published model iAN840m: Biomass and maintenance functions
Organism: an organism that the file does not name
1 reaction and 1 gene.
The model file names no subsystems; reactions are grouped by the subsystem or pathway that their identifiers have in BiGG, VMH, KEGG or MetaCyc, so a group may be only a fragment of its pathway.

1. ATP maintenance requirement (ATPM), EC 3.6.1.15, 3.6.1.3, 3.6.1.5
   ATP_C10H12N5O13P3 + H2O_H2O -> ADP_C10H12N5O10P2 + H_H + Phosphate_HO4P  (cytosol)
   Genes: atpM